FAM186A (Homo sapiens): relations recorded in Comparative Toxicogenomics Database

FAM186A is affected by aflatoxin B1 [PMID 30157460]; aristolochic acid A [PMID 33212167]; butanal [PMID 26079696].